Automatic matches of the figure's words to Homo sapiens gene names (unchecked): FGF2, SOS2, KRAS, GSN, MSN, EGR2, MEF2D, PLAT

Caption: TGFβ1 signaling in hMSC differentiation. Schematic showing how TGFβ and CYD affect hMSC osteogenic and adipogenic differentiation through the modulation of genes associated with the actin cytoskeletal pathway. Suggested downstream targets are also shown.
Paper: TGFβ1-Induced Differentiation of Human Bone Marrow-Derived MSCs Is Mediated by Changes to the Actin Cytoskeleton. Mona Elsafadi, et al. Stem Cells Int. 2018;2018:6913594. PMC5832166, F7
Pathway figure: TGFB1 signaling in hMSC differentiation
